A lipid-related gene of Arabidopsis thaliana (LIPID MAPS Proteome Database).

Function: May function as sodium-coupled metabolite transporter across the chloroplast envelope. {ECO:0000250}.
Similarity: Belongs to the bile acid:sodium symporter (BASS) (TC 2.A.28) family. {ECO:0000305}.
Subcellular Location: Membrane {ECO:0000305 PubMed:19542295}; Multi-pass membrane protein {ECO:0000305 PubMed:19542295}. Plastid, chloroplast envelope {ECO:0000305 PubMed:19542295}.
Reactome pathways: SLC-mediated transmembrane transport; Transmembrane transport of small molecules; Transport of glucose and other sugars, bile salts and organic acids, metal ions and amine compounds
GO function: bile acid:sodium symporter activity (IEA)
GO component: chloroplast envelope (IDA); integral component of membrane (IEA)
Domains: Bile acid:sodium symporter/arsenical resistance protein Acr3

This is AT3G25410, probable sodium/metabolite cotransporter BASS3 (Arabidopsis thaliana).